SBML model, repository LindaKhodja/H5N1_MetabolicAnalysis: Influenza Infection (part 4 of 4)

Organism: Homo sapiens
Publication: PMID 0
Annotated as: Reactome R-HSA-168255, GO:0019058

For centuries influenza epidemics have plagued man; with influenza probably being the disease described by Hippocrates in 412 BC. Today it remains a major cause of morbidity and mortality worldwide with large segments of the human population affected every year. Many animal species can be infected by influenza viruses, often with catastrophic consequences. An influenza pandemic is a continuing global level threat. The 1918 influenza pandemic is a modern example of how devastating such an event could be with an estimated 50 million deaths worldwide. Influenza viruses belong to the family of Orthomyxoviridae; viruses with segmented RNA genomes that are negative sense and single-stranded (Baltimore 1971). Influenza virus strains are named according to their type (A, B, or C), the species from which the virus was isolated (omitted if human), location of isolate, the number of the isolate, the year of isolation, and in the case of influenza A viruses, the hemagglutinin (H) and neuraminidase (N) subtype. For example, the virus of H5N1 subtype isolated from chickens in Hong Kong in 1997 is: influenza A/chicken/Hong Kong/220/97(H5N1) virus. Currently 16 different hemagglutinin (H1 to H16) subtypes and 9 different neuraminidase (N1 to N9) subtypes are known for influenza A viruses. Most human disease is due to influenza viruses of the A type. The events of influenza infection have been annotated in Reactome primarily use protein and genome references to the Influenza A virus A/Puerto Rico/8/1934 H1N1 strain. The influenza virus particle initially associates with a human host cell by binding to sialic acid receptors on the host cell surface. Sialic acids are found on many vertebrate cells and numerous viruses make use of this ubiquitous receptor. The bound virus is endocytosed by one of four distinct mechanisms. Once endocytosed the low endosomal pH sets in motion a number of steps that lead to viral membrane fusion mediated by the viral hemagglutinin (HA) protein, and the eventual release of the uncoated viral ribonucleoprotein complex into the cytosol of the host cell. The ribonucleoprotein complex is transported through the nuclear pore into the nucleus. Once in the nucleus, the incoming negative-sense viral RNA (vRNA) is transcribed into messenger RNA (mRNA) by a primer-dependent mechanism. Replication occurs via a two step process. A full-length complementary RNA (cRNA), a positive-sense copy of the vRNA, is first made and this in turn is used as a template to produce more vRNA. The viral proteins are expressed and processed and eventually assemble with vRNAs at what will become the budding sites on the host cell membrane. The viral protein and ribonucleoprotein complexes are assembled into complete viral particles and bud from the host cell, enveloped in the host cell's membrane. Infection of a human host cell with influenza virus triggers an array of defensive host processes. This coevolution has driven the development of host processes that interfere with viral replication, notably the production of type I interferon. At the some time the virus counters these responses with the viral NS1 protein playing a central role in the viral response to the host cells defense.

30. NA activation of TGF-beta: Large latent complex of TGFB1 [plasma membrane] => Dimeric TGFB1 [extracellular region]
   catalyst: NA [extracellular region]
   Reactome R-HSA-168865, GO:0006925, GO:0016504, DOID:8469, PMID 9934696, PMID 25535343, PMID 8970987, PMID 10823850
   Influenza A virus induces apoptosis in a variety of ways including by activation of host TGF-beta by viral neuraminidase (NA).
31. Palmitoylation of cysteine residues on M2 in the cis-golgi network: M2 Tetramer [Golgi membrane] => palmitylated M2 Tetramer [Golgi membrane]
   Reactome R-HSA-195739, DOID:8469, PMID 2219738, PMID 2045796
   Palmitoylation of influenza A M2 occurs in the ER, or cis golgi network, following tetramerisation. The palmitoylation reaction proceeds via a labile thioester type bond at a specific residue of M2 (Sugrue et al., 1990).
32. Association with M1 at cell membrane: 100 Gycosylated NA Tetramer [plasma membrane] + 2992 M1 [cytosol] + 157 NEP/NS2 [cytosol] + 37 PB2 [cytosol] + 37 PA [cytosol] + RNP pre-assembly complex [cytosol] + 500 Glycosylated, palmitylated and folded HA trimer [plasma membrane] + 60 palmitylated M2 Tetramer [plasma membrane] + 37 PB1 [cytosol] + 976 NP [plasma membrane] => Intracellular assembly complex [plasma membrane]
   Reactome R-HSA-195926, DOID:8469, PMID 15567494, PMID 15298170, PMID 15731254
   As influenza viruses bud from the plasma membrane of infected cells, complete virions are not seen inside cells. In polarized epithelial cells, assembly and budding of influenza occurs from the apical plasma membrane (Schmitt, 2004). For efficient assembly, all virion components must accumulate at the budding site, and it is believed that the viral glycoprotein accumulation determines the site of virus assembly and budding (Nayak, 2004). M1 is thought to be the bridge between the envelope glycoproteins and the RNPs for assembly (Schmitt, 2004). M2 is also required, because if it is not present RNPs are not packaged into budding virions (McCown, 2005), however it role is not known.
33. Clathrin-Mediated Pit Formation And Endocytosis Of The Influenza Virion: Sialic Acid Bound Influenza A Viral Particle [plasma membrane] [plasma membrane] (species_188954) => SA [endocytic vesicle membrane] + Influenza A Viral Particle [endosome lumen]
   stimulator: Clathrin [plasma membrane]
   Reactome R-HSA-168285, GO:0019065, DOID:8469, PMID 0, PMID 7328111
   Virus particles bound to the cell surface can be internalized by four mechanisms. Most internalization appears to be mediated by clathrin-coated pits.
34. Binding of NS1 to dsRNA: Influenza A dsRNA intermediate form [cytosol] + NS1 dimer [cytosol] => NS1:viral dsRNA Complex [cytosol]
   Reactome R-HSA-168891, GO:0019049, DOID:8469, PMID 14645582
   The ability of viral non-structural protein 1 (NS1) to sequester dsRNA is believed to be one of the primary mechanisms by which NS1 prevents activation of downstream anti-viral signaling pathways.
35. Initiation of vRNA Synthesis: Viral Polymerase [nucleoplasm] + cRNP [nucleoplasm] => Initiated cRNA-vRNA Complex [nucleoplasm]
   catalyst: Viral Polymerase [nucleoplasm]
   stimulator: NP:PARP1 [nucleoplasm]
   Reactome R-HSA-192916, GO:0003968, EC 2.7.7.48, DOID:8469, PMID 15163719, PMID 12771209, PMID 16474140, PMID 7561757
   Initiation of synthesis of the viral genomic RNA (vRNA) is thought to require hairpin (or panhandle/corkscrew) RNA loop structures formed by both the 5' and 3' ends of the cRNA (Pritlove, 1995; Crow, 2004; Park, 2003; Deng, 2006). The cRNA promoter has a similar structure to the vRNA promoter, but slight sequence differences are believed to result in a stronger cRNA promoter. As with the vRNA promoter, the polymerase is thought to first bind to the 5' end of the cRNA, then to the 3' end, and subsequently initiate RNA synthesis. For efficient Influenza virus (IAV) replication, several cellular barriers and host factors must be overtaken by the virus to complete its life cycle. The host factor PARP1 has been demonstrated to participate in cellular events responding to DNA damage or cellular
36. Glycosylation and Folding of HA: HA [endoplasmic reticulum membrane] => Glycosylated and folded HA [endoplasmic reticulum membrane]
   stimulators: CALR [endoplasmic reticulum lumen], CANX [endoplasmic reticulum lumen]
   Reactome R-HSA-169921, DOID:8469, PMID 12535523, PMID 10764645, PMID 3359486, PMID 9348279, PMID 10679029, PMID 7541532
   The ectodomain of HA is translocated into the ER lumen, where it undergoes a series of folding events mediated by the formation of disulfide bonds and glycosylation reactions. The formation of a discrete intermediate species of highly folded monomeric protein preceeds trimerisation. The folding process is efficient and rapid, with greater than 90% of the protein trafficked to the golgi apparatus; and mature HA0 subunits appearing in a matter of a few minutes. Calnexin and calreticulin have been identified as cellular lectins which interact transiently with newly synthesized HA by attaching to partially trimmed N-linked oligosaccharides (Herbert et al., 1997), facilitating correct folding of the HA molecule.
37. Fusion of the influenza virion HA2 protein transmembrane domain to the host cell endosome membrane: Influenza A Viral Particle With A Fusion Competent HA2 [endosome lumen] => Influenza A Viral Particle Docked At The Endocytic Vesicle Membrane [endocytic vesicle membrane]
   Reactome R-HSA-168312, GO:0019064, DOID:8469, PMID 11208147
   The fusion peptide of its HA2 subunit interacts with the endosome membrane. The transmembrane domain of the HA2 is inserted into the viral membrane and the fusion peptide is inserted into the endosomal membrane. In the acidic pH structure of HA the two ends of the HA complex are in juxtaposition.
38. NS1 binds PKR: EIF2AK2 [cytosol] + NS1 dimer [cytosol] => NS1 Homodimer:PKR Complex [cytosol]
   Reactome R-HSA-168896, GO:0019049, DOID:8469, PMID 9781815, PMID 10846107, PMID 9971827, PMID 16987984, PMID 28250123, PMID 16466763
   Influenza virus inhibits the host double-stranded-RNA-activated protein kinase (PKR) in several steps. First, PKR binds the viral non-structural protein NS1, an interaction in which the NS1 N terminus is critical. This interaction inhibits PKR dimerization and autophosphorylation, resulting in sustained general protein translation despite the presence of dsRNA. The inhibition of PKR is an indispensable contribution of NS1 to the viral life cycle (Tan and Katze, 1998; Hatada et al, 1999; Bergmann et al, 2000; Li et al, 2006; Dauber et al, 2006; Schierhorn et al, 2017).
39. Virion-associated M2 protein mediated ion infusion: Influenza A Viral Particle Docked At The Endocytic Vesicle Membrane With An Open Pore [endocytic vesicle membrane] + H+ [endosome lumen] => Acidified Influenza A Viral Particle Docked At The Endocytic Vesicle Membrane With An Open Pore [endocytic vesicle membrane]
   catalyst: Influenza A Viral Particle Docked At The Endocytic Vesicle Membrane With An Open Pore [endocytic vesicle membrane]
   Reactome R-HSA-168313, GO:0019061, GO:0015078, DOID:8469, PMID 7688826, PMID 8841994, PMID 563896
   The uncoating of influenza viruses in endosomes is blocked by changes in pH caused by weak bases (e.g. ammonium chloride and chloroquine) or ionophores (e.g. monensin). Effective uncoating is also dependent on the presence of the viral M2 ion channel protein. Early on it was recognized that amantadine and rimantadine inhibit replication immediately following virus infection. Later it was found that the virus-associated M2 protein allows the influx of H+ ions from the endosome into the virion. This disrupts protein-protein interactions, resulting in the release of viral RNP free of the viral matrix (M1) protein. Amantadine and rimantadine have been shown to block the ion channel activity of the M2 protein and thus uncoating.
40. Binding of vRNP:M1:NEP complex to CRM1 export receptor: vRNP:M1:NEP [nucleoplasm] + XPO1 [nucleoplasm] => vRNP Export Complex [nucleoplasm]
   Reactome R-HSA-168857, GO:0075733, DOID:8469, PMID 11118210, PMID 11451485, PMID 11119609, PMID 11289803
   Virus NEP/NS2 interacts with human CRM1 (hCRM1), possibly dependent on a nuclear export signal (NES) motif in the NEP/NS2 N-terminal region (O'Neill, 1998; Neumann, 2000). The CRM1/exportin-1 pathway is a cellular mechanism for nuclear export, with CRM1 interacting with the Ran small GTPase and a cargo molecule's leucine-rich NES (Fukuda, 1997; Petosa, 2004). Leptomycin B, which specifically inhibits hCRM1, blocks export of viral RNP (Elton, 2001; Ma, 2001; Watanabe, 2001). Thus, NEP/NS2 interaction with cellular nuclear export machinery is essential for nuclear export of vRNP complexes and influenza virus release. A role for NP protein interaction with export machinery has also been proposed (Elton, 2001).
41. Viral mRNA Splicing (M, NS segments): NS1 mRNA [nucleoplasm] + M1 mRNA [nucleoplasm] => NS2 mRNA [nucleoplasm] + M2 mRNA [nucleoplasm]
   Reactome R-HSA-192781, DOID:8469, PMID 10920397, PMID 11421366, PMID 6246509, PMID 6945577, PMID 7541537, PMID 1824958
   The viral polymerase complex produces positive-sense viral mRNA with host-cell derived 5' methyl caps. Alternately spliced mRNA transcribed from M and NS vRNA segments 7 and 8, producing the spliced mRNA for M2 and NEP/NS2, respectively, are thought to be coupled to the cellular splicing and export mechanisms (Lamb, 1980; Lamb, 1981; Chen, 2000; Li, 2001). As segments 7 and 8 each encode two proteins, splicing must be regulated allowing for alternative mRNAs, with the spliced products in the minority (approximately 10%). M1 splicing may be regulated by the viral polymerase and the cellular SR splicing protein SF2/ASF (Shih, 1995; Shih, 1996); while NS1 splicing appears to be regulated by the viral mRNA intrinsically (Alonso-Caplen, 1991; Valcarel, 1991).
42. Membrane fusion: SA [plasma membrane] + Host Derived Lipid Bilayer Membrane Rich In Sphingolipids And Cholesterol [plasma membrane] + Intracellular assembly complex [plasma membrane] => Sialic Acid Bound Influenza A Viral Particle [plasma membrane] [plasma membrane] (species_195945)
   Reactome R-HSA-168860, GO:0046761, DOID:8469, PMID 15567494
   The final step in the budding process is the fusion of the lipid membrane surrounding the virion core, producing an extracellular enveloped virus particle (Nayak et al. 2004).
43. Neuraminidase enzymatic release from sialic acid: Sialic Acid Bound Influenza A Viral Particle [plasma membrane] [plasma membrane] (species_195945) => Influenza A Viral Particle [extracellular region]
   catalyst: NA [extracellular region]
   Reactome R-HSA-168870, GO:0019076, GO:0004308, EC 3.2.1.18, DOID:8469, PMID 978183, PMID 10580059, PMID 15011946, PMID 4472498, PMID 7815489
   The release of influenza virus particles after seperation of the virus and infected cell membrane is an active process. During the budding process, HA on the surface of the newly budding virion binds to cell surface molecules containing sialic acid residues as seen during attachment. The NA glycoproteins neuraminidase activity is essential to cleave the link between the HA and sialic acid on the surface of the host cell from which the budding virus is emeging from. Thus the NA mediated cleavage of sialic acid residues terminally linked to glycoproteins and glycolipids is the final step in releasing the virus particle from the host cell. This essential role of NA in release of virus particle has been demonstrated with the use of NA inhibitors (Palese, 1976; Luo, 1999; Garman, 2004), ts NA m
44. Recruitment of Karyopherin Beta to form a Trimeric Complex: KPNB1 [cytosol] + RNP Complex:Karyopherin alpha [cytosol] => RNP:Karyopherin alpha:Karyopherin beta complex [cytosol]
   Reactome R-HSA-168317, GO:0075733, DOID:8469, PMID 7559393
   The eight influenza virus genome segments are associated with four viral proteins to form viral ribonucleoprotein complexes (vRNPs). The major viral protein in the RNP complex is the nucleocapsid protein (NP), which coats the RNA. The remaining proteins PB1, PB2 and PA bind to the partially complementary ends of the viral RNA. The influenza viral NP behaves like a nuclear localization sequence (NLS) containing protein. The RNP docks at the nuclear envelope only in the presence of the heterodimeric karyopherin alpha and beta complex. Once the NLS is recognized by karyopherin alpha the karyopherin beta subunit joins the complex.
45. Binding of the influenza virion to the host cell: SA [plasma membrane] + Cleaved HA Influenza A Viral Particle [extracellular region] => Sialic Acid Bound Influenza A Viral Particle [plasma membrane] [plasma membrane] (species_188954)
   Reactome R-HSA-168272, GO:0019062, DOID:8469, PMID 0, PMID 7975212, PMID 10366560, PMID 12954214
   Influenza viruses bind via their surface HA (hemagglutinin) to sialic acid in alpha 2,3 or alpha 2,6 linkage with galactose on the host cell surface. Sialic acid in 2,6 linkages is characteristic of human cells while 2,3 linkages are characteristic of avian cells. The specificity of influenza HA for sialic acid in alpha 2,6 or alpha 2,3 linkages is a feature restricting the transfer of influenza viruses between avian species and humans. This species barrier can be overcome, however. Notably, passaged viruses adapt to their host through mutation in the receptor binding site of the viral HA gene.
46. Concerted hemagglutinin pore formation: Influenza A Viral Particle Docked At The Endocytic Vesicle Membrane [endocytic vesicle membrane] => Influenza A Viral Particle Docked At The Endocytic Vesicle Membrane With An Open Pore [endocytic vesicle membrane]
   Reactome R-HSA-168306, GO:0019064, DOID:8469, PMID 3663665, PMID 11208147
   The concerted structural change of several hemagglutinin molecules opens a pore through which the viral RNP will be able to pass into the host cell cytosol.
47. Association of HA into rafts: Lipid Raft [Golgi membrane] + Glycosylated, palmitylated and folded HA trimer [Golgi membrane] => Glycosylated, palmitylated and folded HA trimer:Lipid Raft Complex [Golgi membrane]
   Reactome R-HSA-168862, GO:0019068, DOID:8469, PMID 9312009, PMID 14561897, PMID 9890962, PMID 15113907, PMID 11451488, PMID 15567494
   Influenza virus buds preferentially from lipid rafts (Scheiffele et al, 1999). NA protein individually accumulates at, and is selectively incorporated into rafts (Kundu et al., 1996). The signals for raft association lie within the transmembranse domain (TMD), (Barman et al., 2001, Barman et al., 2004), and raft association of NA has been shown to be essential for efficient virus replication. This is believed to be due to a requirement for a concentration of NA at specific areas of the plasma membrane to support a level of NA incorporation into budding particles sufficient to allow for efficient virus release (Barman et al., 2004).
48. Palmitoylation of cysteine residues on HA in the cis-Golgi network: Glycosylated and folded HA trimer [Golgi membrane] => Glycosylated, palmitylated and folded HA trimer [Golgi membrane]
   Reactome R-HSA-168858, GO:0019082, DOID:8469, PMID 8262238, PMID 1901916, PMID 1297175, PMID 1433532, PMID 8761467, PMID 2371783
   The hemagglutinin of influenza virus is palmitoylated with long-chain fatty acids.Palmitoylation of HA is believed to occur in the cis golgi network (Veit 1993), shortly after trimerisation of the molecule, and before cleavage of the HA into HA1 and HA2. HA is palmitoylated through thioester linkages at three cysteine residues located in the cytoplasmic domain and at the carboxy-terminal end of the transmembrane region. Lack of acylation has no obvious influence on the biological activities of HA.
49. Binding of NS1 to poly(A)-binding protein II (PABII): PABPN1 [nucleoplasm] + NS1 Homodimer [nucleoplasm] => NS1:PAB II Complex [nucleoplasm]
   Reactome R-HSA-168883, GO:0039524, DOID:8469, PMID 10205180
   The influenza virus non-structural protein 1 (NS1) binds to the host cell's poly(A)-binding protein II (PABII) thus preventing PABII from properly extending the poly-A tail of pre-mRNA within the host cell nucleus. These pre-mRNAs are then prevented from exiting the nucleus.
50. Accumulation of M1 at the inner leaflet of the lipid bilayer: M1 [cytosol] => M1 [plasma membrane]
   Reactome R-HSA-168894, GO:0019068, DOID:8469, PMID 8918911, PMID 9971805, PMID 10954572, PMID 10775599, PMID 9060654
   There is evidence for the association of M1 with lipid rafts in influenza infected cells, whereas M1 expressed alone remains soluble (Ali et al., 2000; Zhang and Lamb, 1996), suggesting association of M1 with other viral proteins in targetting to the cell membrane. Coexpression of HA and NA together with M1 has been shown to promote raft association of M1. This association requires the TMD and cytoplasmic tails of HA and NA (Ali et al, 2000; Zhang et al, 2000). This is consistent with M1 becoming associated with HA and NA during their passage through the exocytic pathway to raft domains in the apical membrane. alternatively M1 may use the cytoskeleton to reach the virus assembly site, as M1 interacts with cytoskeletal components (Alvalos et al., 1997). The M1 interaction depends on the pre
51. Transport of processed viral proteins to the cell membrane: Glycosylated, palmitylated and folded HA trimer:Lipid Raft Complex [Golgi membrane] + palmitylated M2 Tetramer [Golgi membrane] + NP:Lipid Raft [Golgi membrane] + Gycosylated NA Tetramer:Lipid Raft [Golgi membrane] => Gycosylated NA Tetramer:Lipid Raft [plasma membrane] + palmitylated M2 Tetramer [plasma membrane] + Glycosylated, palmitylated and folded HA trimer:Lipid Raft Complex [plasma membrane] + NP:Lipid Raft [plasma membrane]
   Reactome R-HSA-195730, DOID:8469, PMID 10890900
   Once processed, the viral proteins are transported from the golgi apparatus to the plasma membrane.
52. Newly synthesized vRNP for export: 8 PA [nucleoplasm] + 8 PB2 [nucleoplasm] + 8 PB1 [nucleoplasm] + vRNA (Genomic):NP Complex [nucleoplasm] => vRNP destined for Export [nucleoplasm]
   stimulator: NP [nucleoplasm]
   Reactome R-HSA-192677, DOID:8469, PMID 17151603, PMID 14691253, PMID 16513387, PMID 17148142, PMID 9135141, PMID 9049350
   The nascent vRNP complexes, one for each gene segment, contain the negative-sense viral RNA and polymerase proteins (PB1, PB2, PA, and NP). In a model using negative-sense viral RNP reconstituted from transfected cells, there are multiple NP complexes and one polymerase complex arranged along a closed vRNA loop (Area et al., 2004). The three-dimensional structure of NP has revealed that three NP molecules form a stable trimer, interacting through beta-sheets b5, b6, and b7 in the C-terminal domain of the protein (Ye, 2006), with the viral RNA wrapping around the outside of the complex. Viral RNA from purified virions is present in an RNase-sensitive complex with NP and PB1, PB2, and PA, consistent with this structural model (Baudin et al, 1994; Ruigrok et al., 1995; Klumpp et al., 1997). I
53. Docking and transport of the RNP:Karyopherin complex through the nuclear pore: RNP:Karyopherin alpha:Karyopherin beta complex [cytosol] => RNP:Karyopherin alpha:Karyopherin beta complex [nucleoplasm]
   stimulator: Nuclear Pore Complex (NPC) [nuclear envelope]
   Reactome R-HSA-168337, GO:0075733, DOID:8469, PMID 1985200
   These RNPs (10-20nm wide) are too large to passively diffuse into the nucleus and therefore, once released from an incoming particle they must rely on the active import mechanism of the host cell nuclear pore complex (NPC). Once the RNP heterodimeric karyopherin complex docks at the NPC, it is transported into the nucleus.
54. Budding of vesicle with the HA trimer, NA tetramer and M2 tetramer from the endoplasmic reticulum into the cytosol: M2 Tetramer [endoplasmic reticulum membrane] + Glycosylated and folded HA trimer [endoplasmic reticulum membrane] + Glycosylated NA Tetramer [endoplasmic reticulum membrane] => Glycosylated NA Tetramer [endocytic vesicle membrane] + Glycosylated and folded HA trimer [endocytic vesicle membrane] + M2 Tetramer [endocytic vesicle membrane]
   Reactome R-HSA-168869, GO:0019060, DOID:8469, PMID 0
   Viral proteins are packaged into a golgi apparatus bound transport vesicle.
55. Binding of NEP/NS2 to vRNP:M1: vRNP:M1 for Export [nucleoplasm] + 8 NEP/NS2 [nucleoplasm] => vRNP:M1:NEP [nucleoplasm]
   Reactome R-HSA-168893, GO:0075733, DOID:8469, PMID 7503702, PMID 8356796
   Structural characterization of NEP/NS2 suggests that acidic residues in the C-terminus of NEP/NS2 bind to M1, with Trp78 critical for interaction (Ward, 1995; Yasuda, 1993; Akarsu, 2003).
56. Conformation change in hemagglutinin freeing the fusion peptide of HA2: Influenza A Viral Particle [endosome lumen] => Influenza A Viral Particle With A Fusion Competent HA2 [endosome lumen]
   Reactome R-HSA-168324, DOID:8469, PMID 11208147, PMID 3663665
   The low pH of the endosome causes the viral HA (hemagglutinin) to undergo a structural change which frees the fusion peptide of its HA2 subunit.
57. Ribonucleoprotein release from M1 proteins: Acidified Influenza A Viral Particle Docked At The Endocytic Vesicle Membrane With An Open Pore [endocytic vesicle membrane] => Ribonucleoprotein (RNP) Complex [cytosol] + 3000 M1 [endocytic vesicle membrane] + 165 NEP/NS2 [endocytic vesicle membrane] + Influenza A Viral Envelope Inserted Into The Endocytic Vesicle Membrane [endocytic vesicle membrane] + H+ [cytosol]
   Reactome R-HSA-168299, GO:0019061, DOID:8469, PMID 1985199
   The influx of H+ ions into the virion disrupts protein-protein interactions, resulting in the release of the viral RNP from the viral matrix (M1) protein. The uncoating process is complete with the appearance of free RNP complexes in the cytosol.
58. Association of  NA into rafts: Lipid Raft [Golgi membrane] + Glycosylated NA Tetramer [Golgi membrane] => Gycosylated NA Tetramer:Lipid Raft [Golgi membrane]
   Reactome R-HSA-195726, DOID:8469, PMID 11451488, PMID 9890962, PMID 15113907, PMID 15567494, PMID 8709291
   Influenza virus buds preferentially from lipid rafts (Scheiffele et al, 1999). NA protein individually accumulates at, and is selectively incorporated into rafts (Kundu et al., 1996). The signals for raft association lie within the transmembranse domain (TMD), (Barman et al., 2001, Barman et al., 2004), and raft association of NA has been shown to be essential for efficient virus replication. This is believed to be due to a requirement for a concentration of NA at specific areas of the plasma membrane to support a level of NA incorporation into budding particles sufficient to allow for efficient virus release (Barman et al., 2004).
59. Viral mRNA Export: viral mRNA [nucleoplasm] => viral mRNA [cytosol]
   catalyst: Nuclear Pore Complex (NPC) [nuclear envelope]
   Reactome R-HSA-192627, GO:0017056, DOID:8469, PMID 17132145, PMID 10920397, PMID 16933365, PMID 15827195, PMID 10590131
   The viral polymerase complex produces positive-sense viral mRNA with host-cell derived 5' methyl caps. Capped viral mRNAs are selectively exported from the host cell nucleus through a currently unclear mechanism that may rely on components of the host cell mRNA export machinery (Chen, 2000; Engelhardt, 2006). Polyadenylation of viral mRNA appears be required for influenza mRNA export (Poon, 2000). A coupling of viral mRNA export with cellular pre-mRNA processing complexes, recruited by phosphorylation of host RNA polymerase II C-terminal domain which interacts with the viral polymerase (Engelhardt, 2005), has been proposed as controlling the export of a subset (M1, HA, and NS1, but not NP) of viral mRNA from the nucleus (Amorim, 2007).